Regulated entity: H2BC3
Type: protein
Organism: Homo sapiens
Identifier: P33778
Protein name: Histone H2B type 1-B

Curated causal relations that act on it:
- SLBP (Histone RNA hairpin-binding protein) increases the expression of H2BC3 by translation regulation.
  Evidence (PMID 19155325; Homo sapiens, U2-OS cell): Synthesis of mature histone mRNA requires only a single processing reaction: an endonucleolytic cleavage between a conserved stem-loop and a purine-rich downstream element to form the 3' end. The stem-loop binding protein (SLBP) is required for processing, and following processing, histone mRNA is transported to the cytoplasm, where SLBP participates in translation of the histone mRNA We used radiolabeled probes generated by PCR targeting the open reading frame (ORF) to detect histones H2A, H2B, H3, H4, and H1 and used 7SK snRNA as a loading control (Fig. 2A). The abundance of histone H2A, H2B, H3, and H4 mRNAs is reduced to 37% to 70% of control levels in the SLBP knockdown cells when compared to the C2 control.
- MSL acetyltransferase (complex: MSL1, MSL3, KAT8, MSL2) down-regulates the activity of H2BC3 by monoubiquitination at Lys35 (KKRKRSRkESYSIYV).
  Evidence (PMID 21726816; Homo sapiens): MSL1/2 ubiquitylates histone H2B on K 34. Importantly, only mono-ubiquitylation of H2B by MSL1/2 was detected in cells (data not shown), suggesting that MSL1/2, like RNF20/RNF40, was mainly a mono-ubiquitylase under physiological conditions.the MOF-MSL complex functions to promote both H4 K16ac and H2B K34ub. H2B K34ub, in turn, promotes H2B K120ub, H3 K4me3 and K79me2 to facilitate transcription elongation.
- MST1 (Hepatocyte growth factor-like protein) acts, with unknown effect, on H2BC3 by phosphorylation at Ser15 (APAPKKGsKKAITKA).
  Evidence (PMID 21212262; Homo sapiens): The mst1 is a serine/threonine kinase that is activated upon apoptotic stimulation, which in turn activates its downstream targets, jnk/p38, histone h2b and foxo. Mst1 induces apoptosis by phosphorylating histone h2b on a relatively conserved site, ser-14 in mammalian cells
- RPS6KA3 (Ribosomal protein S6 kinase alpha-3) acts, with unknown effect, on H2BC3 by phosphorylation at Ser33 (DGKKRKRsRKESYSI).
  Evidence (PMID 21646345; Homo sapiens): Here, we studied the histone h2b core domain and found that phosphorylation of h2b serine 32 occurs in normal cycling and mitogen-stimulated cells. Notably, this phosphorylation is elevated in skin cancer cell lines and tissues compared with normal counterparts. We identified ribosomal s6 kinase 2 (rsk2) as the kinase responsible for h2bs32 phosphorylation.
- STK4 (Serine/threonine-protein kinase 4) acts, with unknown effect, on H2BC3 by phosphorylation at Ser15 (APAPKKGsKKAITKA).
  Evidence (PMID 21212262; Homo sapiens): The mst1 is a serine/threonine kinase that is activated upon apoptotic stimulation, which in turn activates its downstream targets, jnk/p38, histone h2b and foxo. Mst1 induces apoptosis by phosphorylating histone h2b on a relatively conserved site, ser-14 in mammalian cells